PARP Enzyme Family and the Hallmarks of Cancer Part 1. Cell Intrinsic Hallmarks
The PARP Enzyme Family and the Hallmarks of Cancer Part 1. Cell Intrinsic Hallmarks. Máté A. Demény, et al. Cancers (Basel). 2021 May;13(9):2042. PMC8122967, F3

The involvement of PARPs in metabolic reprogramming in cancer. The rewired metabolism in cancer is established by oncogenic signaling and transcriptional programs switched on in response to changes in the internal milieu of cancer cells and the tumor microenvironment. PARPs exert a multifaceted influence on metabolism either through stimulating these transcriptional programs or via direct PAR/MARylation of metabolic proteins. By enhancing HIF1/2 target gene expression through HIF stabilization and coactivation, PARP-1 and PARP-2 increase glycolytic flux at the levels of glucose entry into the cell and into the glycolytic pathway and at the level of pyruvate removal by LDHA. PARP-1 induces c-MYC and E2F expressions and is a coactivator of NRF2. NRF2, c-MYC, and E2F responsive genes include enzymes in the pentose phosphate, serine/glycine, and C1-metabolic pathways, which channel away glycolytic intermediates for the synthesis of nucleotides, nucleic acids, and NADPH that are required for biomass production. Inhibition of GSK3β and GAPDH by PARP10 and of PKM2 by PARP14 also divert intermediates to anabolic pathways branching off from glycolysis. The uptake of metabolic precursors, such as glucose, glutamine, and fatty acids, are stimulated by PARP1/2-enhanced HIF1/2, c-Myc, and E2F-dependent expressions of their respective transporters. NRF2 enhances glutamine metabolism, glutathione synthesis and reduction, and NADPH-producing enzyme expression (ME1, IDH2) for elevated oxidative stress tolerance. This leads to anaplerotic recircuiting of the TCA cycle. A major factor in the downregulation of mitochondrial function and oxidative phosphorylation is the inactivation of the pyruvate dehydrogenase complex by PDK1, which is also a target gene of HIF1/2. The electron transport chain complexes may be inhibited by PARylation, although the identity(ies) of the mitochondrial PARP(s) is/are uncertain. PARP1, PARP2, and PARP10 expressions may also negatively influence mitochondrial biogenesis and performance through SIRT1 and PGC1α. The PI3K/Akt-pathway is a major stimulator of cell survival and growth through glucose transporter expression, protein synthesis, and the protection of mitochondria. Under pronounced genotoxic stress, the consumption of cytoplasmic NAD+ by activated PARP-1 antagonizes the pathway due to the inhibition of NAD+-dependent deacetylation of Akt by SIRT1. Additionally, Rictor, the regulatory subunit of mTORC2, is an activator of Akt. Rictor is inhibited by noncovalently bound PAR. The inhibition of the PI3K-Akt-mTOR axis, the activation of AMPK, and the activation of the HIF transcriptional response are all mechanisms through which PARP-1 supports nutrient acquisition by autophagy, another feature of tumor metabolism. Functional p53 in cancers exerts a negative regulatory effect on the expression of several GFR–PI3K–Akt–mTOR pathway components, glycolytic flux determining enzymes, and PDK1, which may be derepressed by PARP-1. Fatty acids produced in cancer cells by upregulated FASN expression induce PARP-1 gene expression through the downregulation of NFκB and the upregulation of Sp1, buttressing the tumor cell’s tolerance of DNA damage.

Automatic matches of the figure's words to Homo sapiens gene names (unchecked): FASN, TNKS, PARG, PTEN, SIRT1, PARP1, PARP2, TNKS2, PARP10, PDK1, PGD, G6PD, IDH1, MAFG, ME1, TSC2, TSC1, PARP14, HK1, RICTOR, RHEB, MTOR, VHL, ULK1, HK2, LDHA, GAPDH, IDH2, GLS
